Glycolysis in Xanthomonas campestris pv. campestris (strain B100)

Class: Carbohydrate degradation

Sub-pathway: D-glyceraldehyde 3-phosphate and glycerone phosphate from D-glucose
Step 2 of 4: Glucose-6-phosphate isomerase, gene pgi (xcc-b100_2492), UniProt B0RTT8, EC 5.3.1.9
  alpha-D-glucose 6-phosphate = beta-D-fructose 6-phosphate [RHEA:11816]
  Location: Cytoplasm
  Function: Catalyzes the reversible isomerization of glucose-6-phosphate to fructose-6-phosphate.
  Evidence for the pathway: by sequence model
Step 3 of 4: Pyrophosphate--fructose 6-phosphate 1-phosphotransferase, gene pfp (xcc-b100_0891), UniProt B0RP51, EC 2.7.1.90
  beta-D-fructose 6-phosphate + diphosphate = beta-D-fructose 1,6-bisphosphate + phosphate + H(+) [RHEA:13613] PMID:24508689
  Cofactors: Mg(2+)
  Regulation: Non-allosteric.
  Location: Cytoplasm
  Evidence for the pathway: by sequence model

Sub-pathway: pyruvate from D-glyceraldehyde 3-phosphate
Step 2 of 5: Phosphoglycerate kinase, gene pgk (xcc-b100_0988), UniProt B0RPF1, EC 2.7.2.3
  (2R)-3-phosphoglycerate + ATP = (2R)-3-phospho-glyceroyl phosphate + ADP [RHEA:14801]
  Location: Cytoplasm
  Evidence for the pathway: by sequence model
Step 3 of 5: 2,3-bisphosphoglycerate-dependent phosphoglycerate mutase, gene gpmA (xcc-b100_1452), UniProt B0RQR7, EC 5.4.2.11
  (2R)-2-phosphoglycerate = (2R)-3-phosphoglycerate [RHEA:15901]
  Evidence for the pathway: by sequence model
Step 4 of 5: Enolase, gene eno (xcc-b100_2559), UniProt B0RU05, EC 4.2.1.11
  (2R)-2-phosphoglycerate = phosphoenolpyruvate + H2O [RHEA:10164]
  Cofactors: Mg(2+)
  Location: Cytoplasm. Secreted. Cell surface
  Evidence for the pathway: by sequence model
